RASGRF1 (Ras protein-specific guanine nucleotide-releasing factor 1)
Signalling relations curated in SPIKE. Organism: Homo sapiens.

Member of: RASGEFs (family); GEFs (family)
Interacts with: PLK1 (IP) [PMID 16753148]; TP53 (IP) [PMID 16753148]